Text mining of the figure suggests these Homo sapiens genes: TLR2, TLR4, MYD88, TRAF6, TLR9

Caption: a. TLR signaling pathway. TLR families share similar signaling components, including MyD88, IRAK (IL-1R associated kinase),TRAF6 (TNF receptor-associated factor 6), and TAK1 (TGF-β-activated kinase). Activation leads to MAPK (mitogen-activated protein kinase) and nuclear factor-κB (NF-κB) translocation into the nucleus, targeting gene expression. b. Working model for miR mediated control of LPS-TLR4 signaling network.
Paper: MicroRNA Mediated Regulation of Immunity against Gram-Negative Bacteria. Jonathon Keck, et al. Int Rev Immunol. ;36(5):287-299. PMC6904929, F2
Pathway figure: MicroRNA Mediated Regulation of Immunity against Gram-Negative Bacteria
